N-Citryl-ethanolamine + ATP + L-2,4-Diaminobutanoate <=> Diaminobutyryl-citryl-ethanolamine + Diphosphate + AMP
KEGG reaction R13578

Equation:
N-Citryl-ethanolamine + ATP + L-2,4-Diaminobutanoate <=> Diaminobutyryl-citryl-ethanolamine + Diphosphate + AMP

Orthologs:
* 2-[(L-alanin-3-ylcarbamoyl)methyl]-3-(2-aminoethylcarbamoyl)-2-hydroxypropanoate/diaminobutyryl-citryl-ethanolamine synthase (sbnF, acsC, K23374)
